Regulon: Rgg regulon
Species: Streptococcus sanguinis SK36
Database: RegPrecise 3
Biological process: Cell wall metabolism
Regulator family: XRE
Regulator locus tag: SSA_0612
Regulog: Rgg - Streptococcaceae
Regulator type: Transcription factor
Regulation mode: activator
Size: 3 genes in 3 operons
Method: comparative genomics reconstruction; positions are relative to the first gene's start codon

Regulated operons:
Operon dsg
  Site: CGTTGAATATATGCAACG at -248 (score 5.8)
  dsg (SSA_0614): Predicted sugar efflux protein
Operon gtfG
  Site: AGTTGCAGATGTGCAAAT at -89 (score 5.6)
  gtfG (SSA_0613): Glucosyltransferase G
Operon rgg
  Site: TATTGCATATATGAAACC at -29 (score 5.6)
  rgg (SSA_0612): Glucosyltransferase transcriptional regulator, MutR family
